BRISC complex
Organism: Homo sapiens
Complex Portal accession: CPX-9421
Also called: BRCC36 isopeptidase complex; BRISC core complex; ABRO1-BRCC36-BRE-MERIT40 complex; FAM175B-BRCC45-C19orf62-CXorf53 complex
Assembly: Hetero-octamer

Modular deubiquitinase (DUB) complex that specifically recognizes Lys63-linked ubiquitinated chains through the BRCC3 datalytic subunit during cellular stress responses and immune signalling functions mediated by activated cytokine receptors. Deubiquitinates AURKB (Q96GD4); BRISC deficiency leads to AURKB hyperactivity during mitosis thereby disrupting kinetochore-microtubule attachment which results in defects in the separation of paired kinetochores and the formation of kinetochore aggregates or rod-shaped/misshapen/distorted kinetochores. Also required for functional bipolar spindle assembly through deubiquitination of NuMA (Q14980), at the spindle pole.

Properties: U-shaped dimer of four subunits where BABAM1 and BABAM2 form the arms of a complex supported by two scaffolding partners composed of a BRCC3 and ABRAXAS2 double-dimer. The functional metalloprotease, JAMM/MPN+ domain of BRCC3 supports DUB activity and mediates protein-protein interactions.

Gene Ontology: BRISC complex (GO:0070552); cytoplasm (GO:0005737); metal ion binding (GO:0046872); cysteine-type deubiquitinase activity (GO:0004843); K63-linked deubiquitinase activity (GO:0061578)

Components:
1. zinc(2+) (CHEBI:29105), 2 copies
2. BRCC3 (Lys-63-specific deubiquitinase BRCC36, UniProt P46736), 2 copies
3. ABRAXAS2 (BRISC complex subunit Abraxas 2, UniProt Q15018), 2 copies
4. BABAM1 (BRISC and BRCA1-A complex member 1, UniProt Q9NWV8), 2 copies
5. BABAM2 (BRISC and BRCA1-A complex member 2, UniProt Q9NXR7), 2 copies

EC: 3.4.19.-
Evidence: biological system reconstruction evidence based on paralogy evidence used in manual assertion (ECO:0005546)
References: PMID 31142841, PMID 31253574, PMID 26344097, PMID 36473924